3-phenylpropanol-1
Mus musculus, Comparative Toxicogenomics Database, MeSH C016655

3-phenylpropanol-1 results in increased activity of protein:
- Slc2a1 (PMID 20955755)

Interactions in context:
- [3-phenylpropanol-1 co-treated with Glucose deficiency] results in decreased activity of SLC2A1 protein (PMID 20955755)
